Pathway figure: KYNURENINES IN THE MAMMALIAN BRAIN: WHEN PHYSIOLOGY MEETS PATHOLOGY
Paper: KYNURENINES IN THE MAMMALIAN BRAIN: WHEN PHYSIOLOGY MEETS PATHOLOGY. Robert Schwarcz, et al. Nat Rev Neurosci. ;13(7):465-477. PMC3681811, F2
Text mining of the figure suggests these Homo sapiens genes: GRIN2D, GRIN1, GRIN2B, GRIN2C, GRIN3A, GRIN3B, GRIN2A, TYRP1

Caption: Under physiological conditions, kynurenine pathway enzymes in the mammalian brain are preferentially, although not exclusively, localized in non-neuronal cells –. Metabolism of the pathway is driven by blood-derived tryptophan (TRP), kynurenine (KYN) or 3-hydroxykynurenine (3-HK), or by locally formed metabolites. Of functional significance, the two branches of the pathway are physically segregated in the brain. Astrocytes, which harbor KATs but do not contain KMO and therefore cannot produce 3-HK from KYN , –, account for kynurenic acid (KYNA) biosynthesis, which is regulated by intracellular metabolic events –. 3-HK and its major downstream metabolites are synthesized in microglial and other cells of monocytic origin , . Once synthesized within glial cells, quinolinic acid (QUIN) and KYNA are promptly released into the extracellular milieu to affect their pre- and postsynaptic (“pre” and “post”) neuronal targets. 3-HANA: 3-Hydroxyanthranilic acid, α7nAChR: α7 nicotinic acetylcholine receptor, TCA: Tricarboxylic acid.
